Organism: Escherichia coli K-12 MG1655
Source: RegulonDB 14.5
Location: 1042030-1045803, reverse strand
Promoter sequences: the transcription start is the capital letter

Genes in order:
1. gfcE (b0983): putative exopolysaccharide export lipoprotein GfcE
2. etp (b0982): phosphotyrosine-protein phosphatase Etp
3. etk (b0981): protein-tyrosine kinase Etk

Transcription units:
- gfcE, etp, etk. Weak evidence.

Operon: gfcE-etp-etk
